Nitrogen metabolism
Source: KEGG, through Pathway Commons. Organism: Saccharomyces cerevisiae.
Linked maps: Alanine, aspartate and glutamate metabolism; Glyoxylate and dicarboxylate metabolism; Methane metabolism
Genes (0): 
Small molecules (17): (6R)-5,10-methylenetetrahydrofolic acid; (6S)-5,6,7,8-tetrahydrofolic acid; 2-oxobutanoic acid; 2-oxoglutaric acid; L-asparagine; L-aspartic acid; L-cystathionine; L-cysteine; L-glutamic acid; L-glutamine; L-homocysteine; adenosine 5'-monophosphate; alpha-amino acid; ammonia; carbon dioxide; cystathionine; glycine
The pairs below are inferred automatically from reactions and complexes. Any citations are for those, not for the pair itself.

Binary relations derived from the pathway's reactions:
- L-glutamic acid is used to produce 2-oxoglutaric acid, L-glutamine, ammonia.
- ammonia is used to produce (6S)-5,6,7,8-tetrahydrofolic acid, L-glutamic acid, L-glutamine, glycine.
- Each of carbon dioxide, (6R)-5,10-methylenetetrahydrofolic acid is used to produce (6S)-5,6,7,8-tetrahydrofolic acid, glycine.
- Each of L-aspartic acid, L-glutamine is used to produce L-asparagine, L-glutamic acid, adenosine 5'-monophosphate.
- L-asparagine is used to produce L-aspartic acid, ammonia.
- L-cystathionine is used to produce 2-oxobutanoic acid, ammonia [PMID 10212249, 19261609]; L-cysteine.
- cystathionine is used to produce L-homocysteine, ammonia.
- 2-oxoglutaric acid is used to produce L-glutamic acid.
- alpha-amino acid is used to produce 2-oxobutanoic acid, L-cysteine, L-homocysteine, ammonia.
- L-glutamic acid reacts with ammonia.
- ammonia reacts with (6R)-5,10-methylenetetrahydrofolic acid, 2-oxoglutaric acid, carbon dioxide.
- carbon dioxide reacts with (6R)-5,10-methylenetetrahydrofolic acid.
- L-aspartic acid reacts with L-glutamine.
- Each of L-cystathionine, cystathionine reacts with alpha-amino acid.